Organism: Homo sapiens
Category: Metabolite Pathway / Drug Action

Description
Doxepin is an H1-antihistamine that is mainly used as a treatment of depression, anxiety, manic-depressive disorder, and insomnia. H1-antihistamines interfere with the agonist action of histamine at the H1 receptor and are administered to attenuate inflammatory process in order to treat conditions such as allergic rhinitis, allergic conjunctivitis, and urticaria. H1-antihistamines act on H1 receptors in T-cells to inhibit the immune response, in blood vessels to constrict dilated blood vessels, and in smooth muscles of lungs and intestines to relax those muscles. H1-antihistamines interfere with the agonist action of histamine at the H1 receptor and are administered to attenuate inflammatory process in order to treat conditions such as allergic rhinitis, allergic conjunctivitis, and urticaria. Reducing the activity of the NF-κB immune response transcription factor through the phospholipase C and the phosphatidylinositol (PIP2) signalling pathways also decreases antigen presentation and the expression of pro-inflammatory cytokines, cell adhesion molecules, and chemotactic factors. Furthermore, lowering calcium ion concentration leads to increased mast cell stability which reduces further histamine release. First-generation antihistamines readily cross the blood-brain barrier and cause sedation and other adverse central nervous system (CNS) effects (e.g. nervousness and insomnia). Second-generation antihistamines are more selective for H1-receptors of the peripheral nervous system (PNS) and do not cross the blood-brain barrier. Consequently, these newer drugs elicit fewer adverse drug reactions.

Proteins
Nuclear factor NF-kappa-B p105 subunit (NFKB1, P19838); Inositol 1,4,5-trisphosphate receptor type 1 (ITPR1, Q14643); Protein kinase C alpha type (PRKCA, P17252); Voltage-dependent P/Q-type calcium channel subunit alpha-1A (CACNA1A, O00555); Voltage-dependent L-type calcium channel subunit beta-1 (CACNB1, Q02641); Voltage-dependent calcium channel subunit alpha-2/delta-2 (CACNA2D2, Q9NY47); Histamine H1 receptor (HRH1, P35367); Phospholipase

Genes in the diagram
PRKCB, GNAQ, PLCB1

Compounds and other labels in the diagram
Antigen; Calcium; diacylglycerol; Doxepin; Histamine; Inhibition; Inositol 1,4,5-trisphosphate; Phosphatidylinositol 4,5-bisphosphate; Protein

References
PMID 22035879, PMID 7913608, PMID 2174351, PMID 29126136, PMID 11118617, PMID 10760467, PMID 9628581, PMID 7945203, PMID 7852357, PMID 7500840, PMID 11176968, PMID 10049321, PMID 8898206, PMID 1385409, PMID 1309651, PMID 7916667, PMID 9880589, PMID 10766861

Pathway: Doxepin H1-Antihistamine Immune Response Action Pathway (SMP0175110)